Relations of Homo sapiens CROCC in PhosphoSitePlus, through Pathway Commons

CROCC has its phosphorylation controlled by ATM [PMID 24240686]; CDK2 [PMID 22610972].